Organism: Roseobacter denitrificans (strain ATCC 33942 / OCh 114) (Erythrobacter sp. (strain OCh 114)) (Roseobacter denitrificans)

Member: Coenzyme PQQ synthesis protein A, gene pqqA (RD1_1154), UniProt Q16B38
  Function: Required for coenzyme pyrroloquinoline quinone (PQQ) biosynthesis. PQQ is probably formed by cross-linking a specific glutamate to a specific tyrosine residue and excising these residues from the peptide.
  Evidence for the pathway: by sequence model

Pathway: pyrroloquinoline quinone biosynthesis (cofactor biosynthesis) in Roseobacter denitrificans (strain ATCC 33942 / OCh 114) (Erythrobacter sp. (strain OCh 114)) (Roseobacter denitrificans).
